Pathway: glyoxylate cycle
Organism: Talaromyces marneffei (Penicillium marneffei)

Class: Carbohydrate metabolism

Sub-pathway: (S)-malate from isocitrate
Step 1 of 2: Isocitrate lyase, gene icl1, UniProt Q96WZ5, EC 4.1.3.1, 4.1.3.30
  D-threo-isocitrate = glyoxylate + succinate [RHEA:13245]
  (2S,3R)-3-hydroxybutane-1,2,3-tricarboxylate = pyruvate + succinate [RHEA:16809]
  Cofactors: Mg(2+)
  Location: Glyoxysome
